Bcl6b (MGI:MGI:1278332)
GO-CAM causal activity model. Organism: Mus musculus.

Annotated activities:
- Bcl6b has DNA binding [PMID 9632807]
- Bcl6b acts causally upstream of or within negative regulation of transcription by RNA polymerase II [PMID 9632807]
- Bcl6b has protein binding; input Bcl6 [PMID 9632807]
Other statements:
- Bcl6b (located in nucleus) [PMID 9632807]